Regulator: miR‑137
Type: microRNA
Organism: Homo sapiens
Identifier: URS00001E3523_9606

Targets:
1. miR‑137 (microRNA) destabilizes SPHK2 by post transcriptional regulation. PMID 37533491
2. miR‑137 (microRNA) destabilizes USP30 by post transcriptional regulation. PMID 38111333